One carbon pool by folate in Sinorhizobium meliloti 1021
Subsystem of OptFlux repository model iHZ565, a genome-scale metabolic model of Sinorhizobium meliloti 1021. It holds 6 reactions and 15 genes.

1. dihydrofolate reductase, EC 1.5.1.3
   7,8-Dihydrofolate + H+ + Nicotinamide adenine dinucleotide phosphate - reduced <=> Nicotinamide adenine dinucleotide phosphate + 5,6,7,8-Tetrahydrofolate  (cytosol)
   Genes: SMc01442

2. Glycine Cleavage System, EC 2.1.2.1
   Glycine + Nicotinamide adenine dinucleotide + 5,6,7,8-Tetrahydrofolate => CO2 + 5,10-Methylenetetrahydrofolate + Nicotinamide adenine dinucleotide - reduced + Ammonium  (cytosol)
   Genes: (SMa2135) or (SMc01770) or (SMa2145) or (SMc02047) or (SMc04148) or (SMc04153)

3. 5,10-methylenetetrahydrofolate reductase (NADH), EC 1.5.1.20
   2 H+ + 5,10-Methylenetetrahydrofolate + Nicotinamide adenine dinucleotide - reduced => 5-Methyltetrahydrofolate + Nicotinamide adenine dinucleotide  (cytosol)
   Genes: (SMa2143) or (SMc01843)

4. methylenetetrahydrofolate dehydrogenase (NADP), EC 1.5.1.5
   5,10-Methylenetetrahydrofolate + Nicotinamide adenine dinucleotide phosphate <=> 5,10-Methenyltetrahydrofolate + Nicotinamide adenine dinucleotide phosphate - reduced  (cytosol)
   Genes: (SMc02604) or (SMc03059)

5. methenyltetrahydrofolate cyclohydrolase, EC 3.5.4.9
   H2O + 5,10-Methenyltetrahydrofolate <=> 10-Formyltetrahydrofolate + H+  (cytosol)
   Genes: (SMc02604) or (SMc03059)

6. formyltetrahydrofolate deformylase, EC 3.5.1.10
   10-Formyltetrahydrofolate + H2O => Formate + H+ + 5,6,7,8-Tetrahydrofolate  (cytosol)
   Genes: (SMa2141) or (SMc03205) or (SMc04154) or (SMc01100)

Genes: SMa2141, SMc03205, SMc04154, SMc01100, SMc01442, SMa2143, SMc01843, SMc02604, SMc03059, SMa2135, SMc01770, SMa2145, SMc02047, SMc04148, SMc04153